MNXR132771: leukotriene-B4 20-monooxygenase

Reaction: NADH + leukotriene B4 + H(+) + O2 = 19-hydroxy-leukotriene B4 + NAD(+) + H2O
Mass and charge balanced.
Compounds:
- NADH (MNXM10; chebi:57945), C21H27N7O14P2, charge -2, SMILES NC(=O)C1=CN([C@@H]2O[C@H](COP(=O)([O-])OP(=O)([O-])OC[C@H]3O[C@@H](N4C=NC5=C4N=CN=C5N)[C@H](O)[C@@H]3O)[C@@H](O)[C@H]2O)C=CC1
- leukotriene B4 (MNXM1368516; chebi:57461), C20H31O4, charge -1, SMILES CCCCC/C=C\C[C@@H](O)/C=C/C=C/C=C\[C@@H](O)CCCC(=O)[O-]
- H(+) (MNXM1; mnx:PROTON), H, charge 1, SMILES [H+]
- O2 (MNXM735438; chebi:15379), O2, charge 0, SMILES O=O
- 19-hydroxy-leukotriene B4 (MNXM164072; chebi:137390), C20H31O5, charge -1, SMILES CC(O)CCC/C=C\C[C@@H](O)/C=C/C=C/C=C\[C@@H](O)CCCC(=O)[O-]
- NAD(+) (MNXM8; chebi:57540), C21H26N7O14P2, charge -1, SMILES NC(=O)C1=CC=C[N+]([C@@H]2O[C@H](COP(=O)([O-])OP(=O)([O-])OC[C@H]3O[C@@H](N4C=NC5=C4N=CN=C5N)[C@H](O)[C@@H]3O)[C@@H](O)[C@H]2O)=C1
- H2O (WATER; mnx:WATER), H2O, charge 0, SMILES [H]O[H]
EC numbers: 1.14.14.94 (leukotriene-B4 20-monooxygenase)

The same reaction in each source database:
- SABIO-RK 6519: NADH + H+ + O2 + Leukotriene B4 = NAD+ + H2O + 19-OH-Leukotriene B4
